SBML model, repository sybila/biodivine-boolean-models: Azpeitia2010 - Gene regulatory network to maintain the root  stem cell niche (RSCN_GRN_2010d)


Species
- SCR: levels 0-1
- PLT: levels 0-1
- ARF: levels 0-1
- AUXIAA: levels 0-1
- AUXIN: levels 0-1
- SHR: levels 0-1
- JKD: levels 0-1
- MGP: levels 0-1
- WOX5: levels 0-1
- CLEX: levels 0-1

Logical rules
- SCR: level 1 if SHR = 1 and SCR = 1; otherwise 0
   inputs: SCR (regulates), SHR (regulates)
- PLT: level 1 if ARF = 1; otherwise 0
   inputs: ARF (regulates)
- ARF: level 1 if AUXIAA = 0; otherwise 0
   inputs: AUXIAA (regulates)
- AUXIAA: level 1 if AUXIN = 0; otherwise 0
   inputs: AUXIN (regulates)
- AUXIN: level 1 if AUXIN = 1; otherwise 0
   inputs: AUXIN (regulates)
- SHR: level 1 if SHR = 1; otherwise 0
   inputs: SHR (regulates)
- JKD: level 1 if SHR = 1 and SCR = 1; otherwise 0
   inputs: SCR (regulates), SHR (regulates)
- MGP: level 1 if SHR = 1 and SCR = 1 and WOX5 = 0; otherwise 0
   inputs: SCR (regulates), SHR (regulates), WOX5 (regulates)
- WOX5: level 1 if ARF = 1 and SHR = 1 and SCR = 1 and CLEX = 0; otherwise 0
   inputs: SCR (regulates), ARF (regulates), SHR (regulates), CLEX (regulates)
- CLEX: level 1 if SHR = 1 and CLEX = 1; otherwise 0
   inputs: SHR (regulates), CLEX (regulates)